Regulon: HTCS_Ara-2 regulon
Organism: Bacteroides ovatus ATCC 8483
Source: RegPrecise 3
Regulator type: Transcription factor
Regulation mode: activator (repressor)
Size: 5 genes in 3 operons
Method: comparative genomics reconstruction; positions are relative to the first gene's start codon
Biological process: Arabinan utilization
Effector: Pectic galactan
Regulator family: [Other]
Regulator locus tag: BACOVA_02667
Regulog: HTCS_Ara-2 - Bacteroidaceae

Regulated operons:
- HTCS_Ara-2. Site: TGAACGATTT-(12)-TAAAATATTT at -76 (score 8.5). Genes: HTCS_Ara-2 (BACOVA_02667): Arabinan utilization hybrid two-component system, HTH AraC family.
- abnX. Site: TGTATGTTTT-(11)-TGTGTGATTT at -50 (score 8). Genes: abnX (BACOVA_02661): Putabtive arabinosidase, GH30 family.
- susC_Ara-5-susD_Ara-5-BACOVA_02663. Site: TGCATGATTT-(12)-TGCATGATTT at -113 (score 9.7). Genes: susC_Ara-5 (BACOVA_02665): TonB-dependent outer membrane transporter of arabinan oligosaccharideshypothetical protein; susD_Ara-5 (BACOVA_02664): Outer membrane polysaccharide binding protein for arabinan oligosaccharides; BACOVA_02663: Hypothetical protein, presumably involved in arabinan utilization.
